Protein: ISU1
Species: Saccharomyces cerevisiae S288C
Database: Gene Ontology annotations (SGD)
Regulator gene: S000006056, iron-binding protein ISU1

Activated targets (1):
- SSQ1 (S000004361), Hsp70 family ATPase SSQ1: target of ATPase activator activity, direct assay, PMID 12756240
